DTMP biosynthesis via salvage pathway in Salmonella enteritidis PT4 (strain P125109)

Class: Pyrimidine metabolism

Sub-pathway: dTMP from thymine
Step 1 of 2: Thymidine phosphorylase, gene deoA (SEN4329), UniProt B5R2J7, EC 2.4.2.4
  thymidine + phosphate = 2-deoxy-alpha-D-ribose 1-phosphate + thymine [RHEA:16037]
  Function: The enzymes which catalyze the reversible phosphorolysis of pyrimidine nucleosides are involved in the degradation of these compounds and in their utilization as carbon and energy sources, or in the rescue of pyrimidine bases for nucleotide synthesis.
  Evidence for the pathway: by sequence model
